Model for repressive effect of chromatin modifications on DNA damage survival in rtt107Δ mutants
Loss of H3 K79 Trimethylation Leads to Suppression of Rtt107-dependent DNA Damage Sensitivity through the Translesion Synthesis Pathway. Nancy Lévesque, et al. J Biol Chem. 2010 Nov 5;285(45):35113-35122. PMC2966125, F7

Model for repressive effect of chromatin modifications on DNA damage survival in rtt107Δ mutants. During DNA damage response, Bre1-mediated H2B K123Ub and by extension, Dot1-mediated H3 K79Me3, are required for checkpoint function. In rtt107Δ mutants, the presence of H3 K79Me3 is inhibitory to the yeast survival in DNA damage conditions. Loss of Dot1 increases the activity of the TLS pathway that bypasses the requirement of Rtt107 for cell survival. Ub, ubiquitin.

Text mining of the figure suggests these Homo sapiens genes: REV1
